tRNA (adenine(58)-N(1))-methyltransferase complex
Organism: Homo sapiens
Complex Portal accession: CPX-6269
Also called: TRMT6-TRMT61A complex; tRNA (adenine-N1-)-methyltransferase complex
Assembly: Heterotetramer

Methyltransferase complex which post-transcriptionally modifies initiator methionyl-tRNA by catalyzing the transfer of a methyl group from the cofactor S-adenosyl-l-methionine (CHEBI:67040) to N1 of adenine 58 to give 1-methyladenosine (m1A58). Also catalyses this modification at low levels in the tRNA-like T-loop-like structures of a small subset of mRNAs. This disrupts Watson–Crick base pairing at internal sites of mRNAs and may result in translational repression.

Properties: Two molecules of tRNA bind at sites that span the tetramer interface with each tRNA binds almost exclusively to a single TRMT61A/TRMT6 pair The amino-acid-accepting branch of the tRNA lies across the catalytic subunit TRMT61A. TRMT6 only has a tRNA-binding role and orientates the substrate for presentation to the conserved active site TRMT61A.

Gene Ontology: tRNA (m1A) methyltransferase complex (GO:0031515); S-adenosyl-L-methionine binding (GO:1904047); tRNA binding (GO:0000049); mRNA (adenine-N1-)-methyltransferase activity (GO:0061953); nucleus (GO:0005634)

Components:
TRMT61A (tRNA (adenine(58)-N(1))-methyltransferase catalytic subunit TRMT61A, UniProt Q96FX7), 2 copies
TRMT6 (tRNA (adenine(58)-N(1))-methyltransferase non-catalytic subunit TRM6, UniProt Q9UJA5), 2 copies

EC: 2.1.1.220
Rhea reactions: RHEA:43152
Reactome: R-HSA-6783454
PDB structures: 5CD1, 5CCB, 5CCX
Evidence: physical interaction evidence used in manual assertion (ECO:0000353); intact:EBI-934057
References: PMID 26470919, PMID 16043508, PMID 29072297